2-carboxy-1,4-naphthoquinol biosynthesis

Organisms with evidence: Mycobacterium tuberculosis, Bacillus subtilis, Enterococcus faecalis, Escherichia coli, Galium mollugo, Mycobacterium avium complex (MAC), Mycolicibacterium fortuitum, Mycobacterium kansasii, Mycolicibacterium phlei, Mycobacterium tuberculosis, Rubia tinctorum, Synechocystis sp. PCC 6803, Arabidopsis thaliana
Source: PlantCyc 17.0

Reactions in order:
1. chorismate <=> isochorismate (EC 5.4.4.2; ISOCHORSYN-RXN)
   enzyme: isochorismate synthase [Arabidopsis thaliana], encoded by ICS2 (AT1G18870), ICS1 (AT1G74710)
   enzyme: isochorismate synthase [Rubia tinctorum], gene not recorded. Note: Two isoforms were purified from elicited cell cultures of Rubia tinctorum. Anthraquinone biosynthesis in Rubia tinctorum was elicited by oomycete Pythium aphanidermatum. Within 24 hours, it was found that alizarin content of the cells was doubled, and that was coupled by a five-fold increase in isochorismate synthase activity. The two isoforms have very similar catalytic properties.
   enzyme: isochorismate synthase [Populus trichocarpa], encoded by ICS; evidence: PMID 19996170. Note: The PtiICS enzyme can complement an entC mutant in E.coli and a sid2-2 mutant in Arabidopsis demonstrating its ability to act as an isochorismate synthase. In addition, a truncated form of the protein that lacked it chloroplastic targetting signal is unable to complement the sid2-2 mutant suggesting that this enzyme is involved in plastidic isochorismate production. Interestingly, throughout many different species and hybrids of poplar, there is evidence for a high degree of alternative splicing of the ICS transcript, which leads to the generation of non-productive transcripts and reduced isochorismate activity. The importance of this regulatory mechanism (which is not observed in Arabidopsis) is still under investigation. One hypothesis is that it may be advantageous for the regulation of SA production to be decoupled from ICS activity in poplar.
   enzyme: isochorismate synthase [Catharanthus roseus], encoded by ICS; evidence: PMID 9952467. Note: Two isoforms of isochorismate synthase have been purified from C. roseus. Isoform I and II have an activity ratio of 1:2. Both isoforms have the same molecular weight on PAGE gel, and they have similar biochemical charateristics. cDNA of isoform II has been cloned.
2. H+ + isochorismate + 2-oxoglutarate => (1R,2S,5S,6S)-2-succinyl-5-enolpyruvyl-6-hydroxycyclohex-3-ene-1-carboxylate + CO2 (EC 2.2.1.9; 2.5.1.64-RXN)
   enzyme: 2-succinyl-5-enolpyruvyl-6-hydroxy-3-cyclohexene-1-carboxylate synthase [Galium mollugo], gene not recorded; evidence: PMID 17760421. Note: The conversion of isochorismate (but not chorismate) and 2-oxoglutarate in the presence of thiamine pyrophosphate to 2-succinylbenzoate (OSB) was observed in protein extracts obtained from cell cultures of Galium mollugo. OSB has been isolated from Galium mollugo cell cultures indicating that this intermediate in the menaquinone/phylloquinone biosynthesis naturally occurs in plants. The aromatization leading to OSB is a multistep reaction sequence. At the time of the above mentioned publications it was believed that the first stable intermediate is (1S,6R)-2-succinyl-6-hydroxy-2,4-cyclohexadiene-1-carboxylate (SHCHC), and the enzyme was named SHCHC synthase. However, later work performed with the homologous enzyme from E. coli has revealed that the true product of the enzyme is (1R,2S,5S,6S)-2-succinyl-5-enolpyruvyl-6-hydroxycyclohex-3-ene-1-carboxylate.
   enzyme: 2-succinyl-6-hydroxy-2,4-cyclohexadiene-1-carboxylate synthase [Arabidopsis thaliana], encoded by AT1G68890; evidence: PMID 16617180, 11153266, 15808744. Note: PHYLLO is a multifunctional enzyme that appears to be derived from the fusion of 4 eubacterial genes, menF, menH, menD, and menC. Based on analyses of several mutants in this gene, PHYLLO clearly plays a role in phylloquinol (vitamin K1) biosynthesis upstream of ABC4, but its exact enzymatic activities have not yet been experimentally confirmed. The portion of the protein corresponding to the bacterial menF enzyme is lacking part of the expected C-terminal portion of the enzyme, and the 5.4.4.2/ isochorismate synthase activity associated with this enzyme in bacteria appears to be carried out, instead by the ICS1 and ICS2 enzymes of Arabidopsis. The menD (2.2.1.9 / 2-succinyl-5-enolpyruvyl-6-hydroxy-3-cyclohexene-1-carboxylic-acid synthase) and menC in KB METABASE 4.2.1.113 / o-succinylbenzoic acid synthase) activities are expected to be intact and to enable PHYLLO to perform both of these reactions. The enzymatic function of the menH portion of the enzyme remains most unclear, in part, due to changing activities attributed to the E.coli protein over time. At the time when PHYLLO was initially characterized, menH was originally believed to have activity late in the pathway as a DHNA-CoA thioesterase, however, later analyses revealed that the E.coli purified enzyme is not a functional thiolase, but actually carries out the earlier 4.2.99.20 reaction [PMID 18284213, 19545176]. However, to further complicate matters, there is one report that purified menH from E.coli also has palmityl-CoA esterase activity. None of these activities have been directly tests in PHYLLO. Nevertheless, there is evidence that Arabidopsis has two other enzymes (DHNAT1 and DHNAT2) which do act as functional DHNA-CoA thioesterases. Morevoer, this activity appears to localize to the peroxisomes whereas a fluorescently-tagged PHYLLO protein is found in the chloroplast [PMID 22372525, 16617180]. This suggests that PHYLLO is not catalzying 3.1.2.28 in vivo, but no enzymatic activity has been experimentally associated with the menH C-terminal portion of the protein to date.
3. (1R,2S,5S,6S)-2-succinyl-5-enolpyruvyl-6-hydroxycyclohex-3-ene-1-carboxylate => (1R,6R)-6-hydroxy-2-succinylcyclohexa-2,4-diene-1-carboxylate + pyruvate (EC 4.2.99.20; RXN-9310)
   no enzyme is linked to this step in the database
4. (1R,6R)-6-hydroxy-2-succinylcyclohexa-2,4-diene-1-carboxylate => 2-succinylbenzoate + H2O (EC 4.2.1.113; O-SUCCINYLBENZOATE-COA-SYN-RXN)
   enzyme: O-succinylbenzoate synthase [Galium mollugo], gene not recorded
   enzyme: o-succinylbenzoate synthase [Arabidopsis thaliana], encoded by AT1G68890; evidence: PMID 16617180, 11153266, 15808744. Note: PHYLLO is a multifunctional enzyme that appears to be derived from the fusion of 4 eubacterial genes, menF, menH, menD, and menC. Based on analyses of several mutants in this gene, PHYLLO clearly plays a role in phylloquinol (vitamin K1) biosynthesis upstream of ABC4, but its exact enzymatic activities have not yet been experimentally confirmed. The portion of the protein corresponding to the bacterial menF enzyme is lacking part of the expected C-terminal portion of the enzyme, and the 5.4.4.2/ isochorismate synthase activity associated with this enzyme in bacteria appears to be carried out, instead by the ICS1 and ICS2 enzymes of Arabidopsis. The menD (2.2.1.9 / 2-succinyl-5-enolpyruvyl-6-hydroxy-3-cyclohexene-1-carboxylic-acid synthase) and menC in KB METABASE 4.2.1.113 / o-succinylbenzoic acid synthase) activities are expected to be intact and to enable PHYLLO to perform both of these reactions. The enzymatic function of the menH portion of the enzyme remains most unclear, in part, due to changing activities attributed to the E.coli protein over time. At the time when PHYLLO was initially characterized, menH was originally believed to have activity late in the pathway as a DHNA-CoA thioesterase, however, later analyses revealed that the E.coli purified enzyme is not a functional thiolase, but actually carries out the earlier 4.2.99.20 reaction [PMID 18284213, 19545176]. However, to further complicate matters, there is one report that purified menH from E.coli also has palmityl-CoA esterase activity. None of these activities have been directly tests in PHYLLO. Nevertheless, there is evidence that Arabidopsis has two other enzymes (DHNAT1 and DHNAT2) which do act as functional DHNA-CoA thioesterases. Morevoer, this activity appears to localize to the peroxisomes whereas a fluorescently-tagged PHYLLO protein is found in the chloroplast [PMID 22372525, 16617180]. This suggests that PHYLLO is not catalzying 3.1.2.28 in vivo, but no enzymatic activity has been experimentally associated with the menH C-terminal portion of the protein to date.
5. 2-succinylbenzoate + coenzyme A + ATP => 4-(2'-carboxyphenyl)-4-oxobutyryl-CoA + AMP + pyrophosphate (EC 6.2.1.26; O-SUCCINYLBENZOATE-COA-LIG-RXN)
   enzyme: o-succinylbenzoate-CoA ligase [Arabidopsis thaliana], encoded by AT1G30520
6. H+ + 4-(2'-carboxyphenyl)-4-oxobutyryl-CoA => 1,4-dihydroxy-2-naphthoyl-CoA + H2O (EC 4.1.3.36; NAPHTHOATE-SYN-RXN)
   no enzyme is linked to this step in the database
7. 1,4-dihydroxy-2-naphthoyl-CoA + H2O => H+ + 1,4-dihydroxy-2-naphthoate + coenzyme A (EC 3.1.2.28; RXN-9311)
   enzyme: 1,4-dihydroxy-2-naphthoyl-CoA thioesterase [Arabidopsis thaliana], encoded by DHNAT2 (AT5G48950); located in peroxisome. Note: DHNAT2 has DHNA-CoA thioesterase activity based on in vitro assays using recombinant enzymes, as well as by its ability to complement a Synechocystis strain Δslr0204 that lacks this activity. In addition, a knockdown dhnat-2 mutant has reduced DHNA-CoA thioesterase activity as well as lower levels of phylloquinone [PMID 22372525]. This enzyme has a notable preference for DHNA-CoA in the in vitro assays. It shows some activity against benzoyl-CoA, but it is an order of magnitude lower than its activity against DHNA-CoA. Recombinant DHNAT2 also has no, or only trace activity when tested against, phenylacetyl-CoA, succinyl-CoA, and palmitoyl-CoA[PMID 22372525]. DHNAT2 has a peroxisomal targeting signal and a DHNAT2:GFP fusion protein appears to be a peroxisomal enzyme in vivo [PMID 22372525, 19329564, 15333753, 15208424]. Interestingly, the experimentally characterized DHNA-CoA thioesterase Slr0204 found in the cyanobacterial species Synechocystis sp. PCC 6803, does not appear to be evolutionarily related to the DHNAT enzymes from Arabidopsis. In fact, further analysis reveals that the Arabidopsis enzymes bear more similarity to proteins involved in menaquinone biosynthesis in the eubacterial order Lactobacillales. Therefore, while the Arabidopsis enzymes appear to be part of the TE11/4HBT-II-type subfamily of CoA-thioesterases, their cyanobacterial counterparts belong to their own TE12/Slr0204-type subfamily [PMID 22372525, 15307895].
   enzyme: 1,4-dihydroxy-2-naphthoyl-CoA thiolesterase [Arabidopsis thaliana], encoded by AT1G68890; evidence: PMID 16617180, 11153266, 15808744. Note: PHYLLO is a multifunctional enzyme that appears to be derived from the fusion of 4 eubacterial genes, menF, menH, menD, and menC. Based on analyses of several mutants in this gene, PHYLLO clearly plays a role in phylloquinol (vitamin K1) biosynthesis upstream of ABC4, but its exact enzymatic activities have not yet been experimentally confirmed. The portion of the protein corresponding to the bacterial menF enzyme is lacking part of the expected C-terminal portion of the enzyme, and the 5.4.4.2/ isochorismate synthase activity associated with this enzyme in bacteria appears to be carried out, instead by the ICS1 and ICS2 enzymes of Arabidopsis. The menD (2.2.1.9 / 2-succinyl-5-enolpyruvyl-6-hydroxy-3-cyclohexene-1-carboxylic-acid synthase) and menC in KB METABASE 4.2.1.113 / o-succinylbenzoic acid synthase) activities are expected to be intact and to enable PHYLLO to perform both of these reactions. The enzymatic function of the menH portion of the enzyme remains most unclear, in part, due to changing activities attributed to the E.coli protein over time. At the time when PHYLLO was initially characterized, menH was originally believed to have activity late in the pathway as a DHNA-CoA thioesterase, however, later analyses revealed that the E.coli purified enzyme is not a functional thiolase, but actually carries out the earlier 4.2.99.20 reaction [PMID 18284213, 19545176]. However, to further complicate matters, there is one report that purified menH from E.coli also has palmityl-CoA esterase activity. None of these activities have been directly tests in PHYLLO. Nevertheless, there is evidence that Arabidopsis has two other enzymes (DHNAT1 and DHNAT2) which do act as functional DHNA-CoA thioesterases. Morevoer, this activity appears to localize to the peroxisomes whereas a fluorescently-tagged PHYLLO protein is found in the chloroplast [PMID 22372525, 16617180]. This suggests that PHYLLO is not catalzying 3.1.2.28 in vivo, but no enzymatic activity has been experimentally associated with the menH C-terminal portion of the protein to date.
   enzyme: 1,4-dihydroxy-2-naphthoyl-CoA thioesterase [Arabidopsis thaliana], encoded by DHNAT1 (AT1G48320); located in peroxisome. Note: DHNAT1 has DHNA-CoA thioesterase activity based on in vitro assays using recombinant enzymes, as well as by its ability to complement a Synechocystis strain Δslr0204 that lacks this activity. In addition, a knockdown dhnat-1 mutant has reduced DHNA-CoA thioesterase activity as well as lower levels of phylloquinone [PMID 22372525]. This enzyme has a notable preference for DHNA-CoA in the in vitro assays and has no, or only trace activity when tested against benzoyl-CoA, phenylacetyl-CoA, succinyl-CoA, and palmitoyl-CoA[PMID 22372525]. DHNAT1 has a peroxisomal targeting signal and appears to be a peroxisomal enzyme in vivo [PMID 22372525, 19329564, 15333753, 15208424]. Interestingly, the experimentally characterized DHNA-CoA thioesterase Slr0204 found in the cyanobacterial speciesSynechocystis sp. PCC 6803, does not appear to be evolutionarily related to the DHNAT enzymes from Arabidopsis. In fact, further analysis reveals that the Arabidopsis enzymes bear more similarity to proteins involved in menaquinone biosynthesis in the eubacterial order Lactobacillales. Therefore, while the Arabidopsis enzymes appear to be part of the TE11/4HBT-II-type subfamily of CoA-thioesterases, their cyanobacterial counterparts belong to their own TE12/Slr0204-type subfamily [PMID 22372525, 15307895].

Genes (7): ICS2, ICS1, ICS, AT1G68890, AT1G30520, DHNAT2, DHNAT1

Identifier: PWY-5837
Pathway class: 1,4-Dihydroxy-2-Naphthoate Biosynthesis
Part of: superpathway of phylloquinol biosynthesis
Linked pathways: 1,4-dihydroxy-2-naphthoate -> alizarin biosynthesis -> lawsone biosynthesis -> juglone biosynthesis -> phylloquinol biosynthesis; chorismate -> chorismate biosynthesis I
Expected taxonomic range: Viridiplantae; Bacteria
References: PMID 7262311

Summary:
2-carboxy-1,4-naphthoquinol is a branch point metabolite leading to the biosynthesis of menaquinone (vitamin K2, in bacteria), phylloquinone (vitamin K1 in plants), and many plant pigments, including some two-ring naphthoquinones (such as lawsone and juglone) and the three-ring anthraquinones (such as alizarin and munjistin). These pigments are mostly found in Rubiaceae, where at least some of them are phytoalexins involved in plant defense. Many of these pigments were used as dyes since the early human history. The benzenoid ring (or A ring) of 1,4-dihydroxy-2-naphthoate is derived from chorismate, derived via the shikimate pathway. The quinone ring (or B ring) is formed by addition of 2-oxoglutarate.
